Pathway figure: Possible pathways of Cd-induced MAPK/ERK signaling
Paper: Requirement of ERα and Basal Activities of EGFR and Src Kinase in Cd-induced Activation of MAPK/ERK Pathway in Human Breast Cancer MCF-7 Cells. Xiulong Song, et al. Toxicol Appl Pharmacol. ;287(1):26-34. PMC4490940, F10
Automatic matches of the figure's words to Homo sapiens gene names (unchecked): HBEGF, CD2, EGFR, GRB2, SRC, SRF, ELK1, GAB2

Caption: Possible pathways of Cd-induced MAPK/ERK signaling. (1) The interaction of Cd with membrane ERα leads to EGFR-mediated activation of MAPK with the assistance of G-proteins, Src kinase, MMP-9/-2, and HB-EGF. (2) ERα regulates adaptor protein Gab2 which enhances MAPK/ERK signaling. (3) Cd interacts with an un-identified membrane receptor that sends signal to Raf whose activity is controlled by the basal activities of EGFR and Src kinase.
